OptFlux repository model iFF708: Arabinose metabolism
Organism: an organism that the file does not name
2 reactions.

1. D-arabinose dehydrogenase [NAD(P)+] heavy chain
   NAD(+) + D-arabinose → NADH + D-arabinono-1,4-lactone  (cytosol)

2. D-arabinose dehydrogenase [NAD(P)+] heavy chain
   NADP(+) + D-arabinose → NADPH + D-arabinono-1,4-lactone  (cytosol)